Candidate Homo sapiens genes, from OCR of the figure and alias matching: PNP, ADA, ADSL

Caption: Human purine metabolism in cardiac ischemia. Pertinent pathways: formation of the purine nucleotide inosine monophosphate (IMP) from non-purine precursors (synthesis de novo) or purine bases (salvage reactions); purine nucleotide interconversion reactions; degradation to the end product uric acid (catabolic reactions). Abbreviations: 5′NT—5′-nucleotidase; ADA—adenosine deaminase; ADK-s—adenosine kinase short isoform; AK—adenosine kinase; ADP—adenosine diphosphate; AMP—adenosine monophosphate (or adenylic acid); AMPD—AMP deaminase; ASS—adenylosuccinate synthetase; ATP—adenosine triphosphate; GA—guanase; GDP—guanosine diphosphate; GMP—guanosine monophosphate; GR—GMP reductase; GS—GMP synthase; GTP—guanosine triphosphate HGPRT—hypoxanthine–guanine phosphoribosyltransferase; IDH—IMP dehydrogenase; IMP—inosine monophosphate; NDPK—nucleoside-diphosphate kinase; PNP—purine nucleoside phosphorylase; S-AMP—succinyl-AMP or adenylosuccinate; XOR—xanthine oxidoreductase. Created in BioRender. Anielska, A. (2025) https://BioRender.com/p2ftrx0. “(accessed on 16 May 2025)”
Paper: Purine Nucleotide Precursors in Preventing Myocardial Ischemia–Reperfusion Injury. Pawel Tomasz Musial, et al. Int J Mol Sci. 2025 Nov;26(21). PMC12607839, F3
Pathway figure: Human purine metabolism in cardiac ischemia
